4-aminophenol
Canis lupus familiaris, Comparative Toxicogenomics Database, MeSH C026729

Effects on cell and tissue processes:
- 4-aminophenol results in decreased cell population proliferation, in Kidney Tubules, Proximal, Cells, Cultured (PMID 25458622)
